U3 small nucleolar RNA-associated protein 25
KEGG ortholog K14774
Symbol: UTP25, DEF

Functional classification
- KEGG Orthology (KO) > Brite Hierarchies > Protein families: genetic information processing > Ribosome biogenesis
- Ribosome biogenesis > Eukaryotic type > 90S particles > U3 small nucleolar RNA-associated proteins

Genes in model organisms
- Homo sapiens (human): UTP25
- Mus musculus (house mouse): Utp25
- Drosophila melanogaster (fruit fly): CG3735
- Caenorhabditis elegans (nematode): Y41C4A.9
- Saccharomyces cerevisiae (budding yeast): UTP25
- Arabidopsis thaliana (thale cress): NOF1
- Rattus norvegicus (rat): Utp25
- Danio rerio (zebrafish): utp25
- Schizosaccharomyces pombe (fission yeast): utp25
- Oryza sativa japonica (Japanese rice): 4338320

References
- Charette JM and Baserga SJ. The DEAD-box RNA helicase-like Utp25 is an SSU processome component. RNA 16:2156-69 (2010) PMID:20884785
